Long-Chain-234-Saturated-acyl-CoAs (cpd29328) in ModelSEED biochemistry

Consumed in:
- Malonyl-CoA + Long-Chain-234-Saturated-acyl-CoAs <=> CoA + CO2 + Long-Chain-oxoacyl-CoAs (rxn38428, EC 2.3.1.-)
- NADP + Long-Chain-234-Saturated-acyl-CoAs <=> NADPH + H+ + Long-Chain-Trans-23-Dehydroacyl-CoA (rxn38433, EC 1.3.1.38)